Pathway: Type I diabetes mellitus
KEGG reference pathway map04940
Class: Human Diseases > Endocrine and metabolic disease

Type I diabetes mellitus is a disease that results from autoimmune destruction of the insulin-producing beta-cells. Certain beta-cell proteins act as autoantigens after being processed by antigen-presenting cell (APC), such as macrophages and dendritic cells, and presented in a complex with MHC-II molecules on the surface of the APC. Then immunogenic signals from APC activate CD4+ T cells, predominantly of the Th1 subset. Antigen-activated Th1 cells produce IL-2 and IFNgamma. They activate macrophages and cytotoxic CD8+ T cells, and these effector cells may kill islet beta-cells by one or both of two types of mechanisms: (1) direct interactions of antigen-specific cytotoxic T cells with a beta-cell autoantigen-MHC-I complex on the beta-cell, and (2) non-specific inflammatory mediators, such as free radicals/oxidants and cytokines (IL-1, TNFalpha, TNFbeta, IFNgamma). Type I diabetes is a polygenic disease. One of the principle determining genetic factors in diabetes incidence is the inheritance of mutant MHC-II alleles. Another plausible candidate gene is the insulin gene.

Interactions and regulation
  CD80/CD86 activates CD28.
  MHC2 activates TRAV/TRBV.
  MHC1 activates TRAV/TRBV.
  TNFSF6 activates TNFRSF6.

Orthologs on the map
  carboxypeptidase E (CPE, K01294) [EC 3.4.17.10]: human CPE
  granzyme B (GZMB, K01353) [EC 3.4.21.79]: human GZMB
  glutamate decarboxylase (gadB, gadA, K01580) [EC 4.1.1.15]: human GAD1, GAD2; budding yeast GAD1; E. coli gadB, gadA
  tumor necrosis factor superfamily, member 2 (TNF, TNFA, K03156): human TNF
  chaperonin GroEL (groEL, HSPD1, K04077) [EC 5.6.1.7]: human HSPD1; budding yeast TCM62, HSP60; E. coli groL
  interleukin 1 alpha (IL1A, K04383): human IL1A
  tumor necrosis factor ligand superfamily member 6 (TNFSF6, FASL, K04389): human FASLG
  tumor necrosis factor receptor superfamily member 6 (TNFRSF6, FAS, K04390): human FAS
  interleukin 1 beta (IL1B, K04519): human IL1B
  insulin (INS, K04526): human INS
  interferon gamma (IFNG, K04687): human IFNG
  interleukin 12A (IL12A, K05406): human IL12A
  CD80 antigen (CD80, K05412): human CD80
  CD86 antigen (CD86, K05413): human CD86
  interleukin 12B (IL12B, K05425): human IL12B
  interleukin 2 (IL2, K05429): human IL2
  lymphotoxin alpha (TNF superfamily, member 1) (LTA, TNFB, K05468): human LTA
  CD28 antigen (CD28, K06470): human CD28
  MHC class I antigen (MHC1, K06751): human HLA-A, HLA-B, HLA-C, HLA-E, HLA-F, HLA-G
  MHC class II antigen (MHC2, K06752): human 100507709, 100507714, 100509457, 101060835, HLA-DMA, HLA-DMB, HLA-DOA, HLA-DOB, HLA-DPA1, HLA-DPB1, HLA-DQA1, HLA-DQA2, HLA-DQB1, HLA-DQB2, HLA-DRA, HLA-DRB1, HLA-DRB3, HLA-DRB4, HLA-DRB5
  receptor-type tyrosine-protein phosphatase N (PTPRN, K07817) [EC 3.1.3.48]: human PTPRN, PTPRN2
  perforin 1 (PRF1, K07818): human PRF1
  T cell receptor alpha chain V region (TRAV, K10784)
  T-cell receptor beta chain V region (TRBV, K10785)
  islet cell auto antigen 1 (ICA1, K19863): human ICA1

Compounds
  Hydrogen peroxide (C00027)
  Nitric oxide (C00533)
  Superoxide (C00704)

Diseases
  Type 1 diabetes mellitus (H00408)

Related pathways
  Apoptosis (map04210)
  T cell receptor signaling pathway (map04660)

References
  Rabinovitch A and Suarez-Pinzon WL. Cytokines and their roles in pancreatic islet beta-cell destruction and insulin-dependent diabetes mellitus. Biochem Pharmacol 55:1139-49 (1998) PMID:9719467
  Cox NJ et al. Seven regions of the genome show evidence of linkage to type 1 diabetes in a consensus analysis of 767 multiplex families. Am J Hum Genet 69:820-30 (2001) doi:10.1086/323501
  Davies JL et al. A genome-wide search for human type 1 diabetes susceptibility genes. Nature 371:130-6 (1994) PMID:8072542
  Fujisawa T et al. Class I HLA is associated with age-at-onset of IDDM, while class II HLA confers susceptibility to IDDM. Diabetologia 38:1493-5 (1995) PMID:8786033
  Jaeckel E et al. Normal incidence of diabetes in NOD mice tolerant to glutamic acid decarboxylase. J Exp Med 197:1635-44 (2003) doi:10.1084/jem.20030215
  Nakayama M et al. Prime role for an insulin epitope in the development of type 1 diabetes in NOD mice. Nature 435:220-3 (2005) doi:10.1038/nature03523
  Kent SC et al. Expanded T cells from pancreatic lymph nodes of type 1 diabetic subjects recognize an insulin epitope. Nature 435:224-8 (2005) doi:10.1038/nature03625
  Lieberman SM and DiLorenzo TP. A comprehensive guide to antibody and T-cell responses in type 1 diabetes. Tissue Antigens 62:359-77 (2003) doi:10.1034/j.1399-0039.2003.00152.x
  Lord SJ et al. Granzyme B: a natural born killer. Immunol Rev 193:31-8 (2003) doi:10.1034/j.1600-065X.2003.00044.x
  PubMed ids linked to this entry: 11507694, 12752668, 12796471, 14617043, 15889095, 15889096, 8072542, 9719467, 8786033
